Platelet CD36 redox signaling in arterial thrombosis
Targeting Cysteine Oxidation in Thrombotic Disorders. Moua Yang, et al. Antioxidants (Basel). 2024 Jan;13(1). PMC10812781, F3

Platelet CD36 redox signaling in arterial thrombosis. Platelet CD36 has multiple ligands including oxidized lipids in lipoprotein particles, advanced glycated end products, thrombospondin, long chain fatty acids, P. falciparum-infected red cells, myeloid-related protein 14 (S100A9; MRP14), components of bacterial cell wall, apoptotic cells and microparticles, and beta amyloid. The best-characterized CD36 ligand is oxidized phospholipid present in oxLDL. Recognition of these ligands by CD36 at the surface of the cell promotes two downstream signaling pathway within platelets. One is through desensitization of the cAMP and cGMP signaling pathway that are the major inhibitory pathways within platelets, and the other is through downstream ROS signaling. The effects of ROS are multifaceted and include oxidative cysteine modification of Src family tyrosine kinases to enhance kinase activity and increase the activation of big MAP kinase ERK5 for a pro-aggregatory and pro-coagulant platelet phenotype. In macrophages and endothelial cells, CD36-mediated ROS generation inactivates specific mixed phosphatases including SHP-1 and SHP-2, resulting in prolonged activation of downstream kinases. In addition, CD36 alters mitochondrial metabolism within macrophages into a pro-inflammatory, pro-atherogenic, and ROS-generating organelle. We hypothesize similar mechanisms within platelets for phosphatase inactivation and mitochondrial dysfunction to enhance prothrombotic kinase activity and oxidative stress in dyslipidemia. It is also possible that ROS generated through CD36 activation participates in desensitizing the inhibitory pathways through oxidative cysteine modification. Created with BioRender.com and accessed on 4 January 2024. ?, hypothesized mechanism that requires investigation; ↑ with no faded tail, upregulates or increases arrow; ↓ with faded tail, cellular signaling arrow; ⊥ with faded tail, inhibitory signaling or inhibits
